Reaction: DTDPglucose = dTDP-4-dehydro-6-deoxy-alpha-D-glucose + H2O
Not balanced or not checked.
Compounds:
- DTDPglucose (MNXM1092930; biggM:dtdpglc)
- dTDP-4-dehydro-6-deoxy-alpha-D-glucose (MNXM1363974; chebi:57649), C16H22N2O15P2, charge -2, SMILES CC1=CN([C@H]2C[C@H](O)[C@@H](COP(=O)([O-])OP(=O)([O-])O[C@H]3O[C@H](C)C(=O)[C@H](O)[C@H]3O)O2)C(=O)NC1=O
- H2O (WATER; mnx:WATER), H2O, charge 0, SMILES [H]O[H]

The same reaction in each source database:
- BiGG: DTDP-4-dehydro-6-deoxy-D-glucose + H2O H2O = DTDPglucose

Names: DTDPglucose 4 6 dehydratase

Source identifiers: BiGG TDPGDH_1
MetaNetX MNXR162932
